Proposed mechanisms in cisplatin-induced auditory cell damage
Cisplatin ototoxicity involves cytokines and STAT6 signaling network. Hyung-Jin Kim, et al. Cell Res. 2011 Jun;21(6):944-956. PMC3203698, F8

Proposed mechanisms in cisplatin-induced auditory cell damage. Cisplatin induces ototoxicity through two different pathways. One is mediated by IL-4 and IL-13 cytokine signaling and subsequent STAT6, but NF-κB-independent pathway. Another is mediated primarily by TNF-α cytokine, which activates NF-κB signaling.

Text mining of the figure suggests these Homo sapiens genes: IL4, IL13, TNF, IL6, NFKB1, STAT6
